Phenotypic screen can identify novel genes involved in the disease pathway
The Importance of Drosophila melanogaster Research to UnCover Cellular Pathways Underlying Parkinson’s Disease. Melissa Vos, et al. Cells. 2021 Mar;10(3):579. PMC7998316, F1

A phenotypic screen can identify novel genes involved in the disease pathway. A collection of mutant alleles (gene A–gene Z) can be used to identify genes that when mutated result in the same phenotype (phenocopy) e.g., lack of flying ability for pink1-mutant flies that are mimicked by parkin-mutant flies. To test if these genes function in the same pathway, the phenotypes of double-mutant flies can be tested. Loss of gene M worsens the phenotype of the disease mutant, thus, separate pathways play a role that converge into one. Loss of gene M does not enhance or improve the phenotype of the mutant meaning that these genes function in the same pathway (e.g., Pink1-Parkin). Overexpression (OE) of gene M rescues the mutant phenotype hints towards gene M functioning downstream of the mutant (e.g., Parkin functions downstream of Pink1).

Possible Drosophila melanogaster genes, matched automatically to the figure's text: Pink1, Moe, de
